Reaction: Cobinamide [side 1] = Cobinamide [side 2]
Mass and charge balanced. Transport between compartments.
Compounds:
- Cobinamide (MNXM729643; seedM:cpd03422), C48H71CoN11O8, charge -1, SMILES CC1=C2N3C(=C(CCC(N)=O)[C@]2(C)CC(N)=O)C=C2[N+]4=C(C(C)=C5N6[C@H]([C@H](CC(N)=O)[C@@]5(C)CCC(=O)NC[C@@H](C)O)[C@]5(C)[N+](=C1[C@@H](CCC(N)=O)[C@]5(C)CC(N)=O)[Co-3]364)[C@@H](CCC(N)=O)C2(C)C

The same reaction in each source database:
- BiGG: Cobinamide [model boundary] = Cobinamide [extracellular]
- ModelSEED: Cobinamide [outside] = Cobinamide [inside]

Names: Cobinamide exchange; TRANS-RXN0-283.ce; TRANS-RXN0-283.cp

Source identifiers: BiGG EX_cbi_e, ModelSEED rxn29150, ModelSEED rxn29151
MetaNetX MNXR124011
